CPEB1: pathway-derived functional interactions
Reactome functional interaction network. Organism: Homo sapiens.

- CPEB1 is functionally linked, without direction, to [same complex, shared input] AURKA.